LPS lipid A biosynthesis in Streptococcus suis (strain 05ZYH33)

Class: Bacterial outer membrane biogenesis

Member: Bifunctional protein GlmU, gene glmU (SSU05_1584), UniProt A4VWR1, EC 2.7.7.23, 2.3.1.157
  alpha-D-glucosamine 1-phosphate + acetyl-CoA = N-acetyl-alpha-D-glucosamine 1-phosphate + CoA + H(+) [RHEA:13725]
  N-acetyl-alpha-D-glucosamine 1-phosphate + UTP + H(+) = UDP-N-acetyl-alpha-D-glucosamine + diphosphate [RHEA:13509]
  Cofactors: Mg(2+)
  Location: Cytoplasm
  Function: Catalyzes the last two sequential reactions in the de novo biosynthetic pathway for UDP-N-acetylglucosamine (UDP-GlcNAc). The C-terminal domain catalyzes the transfer of acetyl group from acetyl coenzyme A to glucosamine-1-phosphate (GlcN-1-P) to produce N-acetylglucosamine-1-phosphate (GlcNAc-1-P), which is converted into UDP-GlcNAc by the transfer of uridine 5-monophosphate (from uridine 5-triphosphate), a reaction catalyzed by the N-terminal domain.
  Evidence for the pathway: by sequence model
